Organism: Aliivibrio fischeri (strain ATCC 700601 / ES114) (Vibrio fischeri)

Sub-pathway: CMP-3-deoxy-D-manno-octulosonate from 3-deoxy-D-manno-octulosonate and CTP
Step 1 of 1: 3-deoxy-manno-octulosonate cytidylyltransferase, gene kdsB (VF_A0427), UniProt Q5E0E9, EC 2.7.7.38
  3-deoxy-alpha-D-manno-oct-2-ulosonate + CTP = CMP-3-deoxy-beta-D-manno-octulosonate + diphosphate [RHEA:23448]
  Location: Cytoplasm
  Evidence for the pathway: by sequence model

Pathway: CMP-3-deoxy-D-manno-octulosonate biosynthesis (nucleotide-sugar biosynthesis) in Aliivibrio fischeri (strain ATCC 700601 / ES114) (Vibrio fischeri).
